Adenosylcobalamin biosynthesis in Xylella fastidiosa (strain Temecula1 / ATCC 700964)

Class: Cofactor biosynthesis

Sub-pathway: precorrin-2 from uroporphyrinogen III
Step 1 of 1: Siroheme synthase, gene cysG (PD_1840), UniProt Q87AI5, EC 2.1.1.107, 1.3.1.76, 4.99.1.4
  uroporphyrinogen III + 2 S-adenosyl-L-methionine = precorrin-2 + 2 S-adenosyl-L-homocysteine + H(+) [RHEA:32459]
  precorrin-2 + NAD(+) = sirohydrochlorin + NADH + 2 H(+) [RHEA:15613]
  siroheme + 2 H(+) = sirohydrochlorin + Fe(2+) [RHEA:24360]
  Function: Multifunctional enzyme that catalyzes the SAM-dependent methylations of uroporphyrinogen III at position C-2 and C-7 to form precorrin-2 via precorrin-1. Then it catalyzes the NAD-dependent ring dehydrogenation of precorrin-2 to yield sirohydrochlorin. Finally, it catalyzes the ferrochelation of sirohydrochlorin to yield siroheme.
  Evidence for the pathway: by sequence model

Sub-pathway: sirohydrochlorin from precorrin-2
Step 1 of 1: Siroheme synthase, gene cysG (PD_1840), UniProt Q87AI5, EC 2.1.1.107, 1.3.1.76, 4.99.1.4
  uroporphyrinogen III + 2 S-adenosyl-L-methionine = precorrin-2 + 2 S-adenosyl-L-homocysteine + H(+) [RHEA:32459]
  precorrin-2 + NAD(+) = sirohydrochlorin + NADH + 2 H(+) [RHEA:15613]
  siroheme + 2 H(+) = sirohydrochlorin + Fe(2+) [RHEA:24360]
  Evidence for the pathway: by sequence model
